RB1 loss
KEGG variant 5925v1, Homo sapiens
Type: 
Gene: RB1  RB transcriptional corepressor 1

[Variations]
* Allelic loss on 13q

[Networks]
* Cell cycle (cancer) (nt06230)
* Hepatocellular carcinoma (nt06263)
* Bladder cancer (nt06265)
* Small cell lung cancer (nt06267)
* Glioma (nt06273)
* Chronic myeloid leukemia (nt06276)

[Diseases]
* Chronic myeloid leukemia (H00004)
* Small cell lung cancer (H00013)
* Bladder cancer (H00022)
* Glioma (H00042)
* Hepatocellular carcinoma (H00048)

[References]
* Holland EC. Gliomagenesis: genetic alterations and mouse models. Nat Rev Genet 2:120-9 (2001) doi:10.1038/35052535
* Bench AJ et al. Myeloproliferative disorders. Best Pract Res Clin Haematol 14:531-51 (2001) doi:10.1053/beha.2001.0153
* Wada T et al. Bladder cancer: allelic deletions at and around the retinoblastoma tumor suppressor gene in relation to stage and grade. Clin Cancer Res 6:610-5 (2000)
* Tamura K et al. Deletion of three distinct regions on chromosome 13q in human non-small-cell lung cancer. PMID:9036868
* Suriawinata A and Xu R. An update on the molecular genetics of hepatocellular carcinoma. Semin Liver Dis 24:77-88 (2004) doi:10.1055/s-2004-823102
* Hsia CC et al. RB tumor suppressor gene expression in hepatocellular carcinomas from patients infected with the hepatitis B virus. J Med Virol 44:67-73 (1994) PMID:7798888
